Organism: Homo sapiens

Regulation collected from pathway and interaction resources:
1. RAE1 (mRNA export factor RAE1) activates [this gene product] [BioGRID, DIP, HINT, HPRD, IntAct, Lit-BM-17, SIGNOR, Wang; PMID 20498086, 24927547, 888800000819, 17172455, 18832153, 10209021, 21467841, 33097660, 33961781, 35096974, 15851029, 19615732, 26186194, 16036565]
2. [this gene product] ([this gene product]) acts on [this gene product] [HINT, HPRD, HPRD-phos; PMID 12191480, 18287282, 29439243, 34646014, 35096974, 35679405, 35679425, 36138110, 38714656, 10087256, 12589057, 9114010]
3. CDK1 (Cyclin-dependent kinase 1) inhibits [this gene product] [HPRD, PhosphoSite, SIGNOR, Sparser, iPTMnet, phosphoELM; PMID 21335236, 25247763]
4. NEK6 (Serine/threonine-protein kinase Nek6) inhibits [this gene product] [HPRD, PhosphoSite, SIGNOR, Sparser, iPTMnet, phosphoELM; PMID 21335236, 25247763]
5. DHX9 (ATP-dependent RNA helicase A) activates [this gene product] [SIGNOR; PMID 28221134]
6. RCC1 (Regulator of chromosome condensation) activates [this gene product] [HPRD, Wang; PMID 10875935]
7. Signalling regulators without a cited paper, each acts on [this gene product]: CDK2 [HPRD, PhosphoSite, iPTMnet, phosphoELM]
8. AR (Androgen receptor) regulates transcription of [this gene product] [HTRIdb; PMID 20610535]
9. HIF1A (Hypoxia-inducible factor 1-alpha) regulates transcription of [this gene product] [HTRIdb; PMID 19828020]
10. Phosphorylation at Thr529 by CDK1 [HPRD, PhosphoSite, phosphoELM]
11. Phosphorylation at Thr536 by CDK1 [HPRD, PhosphoSite]
12. Phosphorylation at Ser591 by NEK6 [HPRD, PhosphoSite, phosphoELM]
13. Phosphorylation at Ser595 by CDK1 [HPRD, PhosphoSite, phosphoELM]; CDK2 [HPRD, PhosphoSite, phosphoELM]
14. Phosphorylation at Ser606 by CDK1 [HPRD, PhosphoSite, phosphoELM]
15. Phosphorylation at Ser608 by NEK6 [SIGNOR, Sparser; PMID 25247763, 21335236]
16. Phosphorylation at Ser612 by CDK1 [SIGNOR, Sparser; PMID 21335236, 25247763]; CDK2 [PhosphoSite]
17. Phosphorylation at Ser623 by CDK1 [SIGNOR, Sparser; PMID 21335236, 25247763]
18. Phosphorylation at Thr653 by CDK1 [HPRD, PhosphoSite]
19. Phosphorylation at Thr670 by CDK1 [SIGNOR; PMID 21335236]
20. Phosphorylation at Ser822 by NEK6 [HPRD, PhosphoSite, phosphoELM]
21. Phosphorylation at Ser839 by NEK6 [SIGNOR; PMID 21335236]
22. Cleavage at Phe863 by [this gene product] [HPRD; PMID 10087256, 12589057]
23. Binding partners, no direction known: AHCTF1 [HINT, Lit-BM-17; PMID 35679397, 24315095]; APC [SPIKE; PMID 20936779]; CREBBP [HINT, HPRD; PMID 16651408, 9858599]; NUP107 [HINT, SPIKE; PMID 11564755, 26416747, 34646014, 35271311, 35679397, 17145710]; NUP133 [HINT, HPRD, SPIKE; PMID 11564755, 33961781, 35271311, 17145710]; NUP155 [HINT, Wang; PMID 29899397, 35679397, 35679425]; NUP188 [HINT, Wang; PMID 35679397, 35679425]; NUP205 [HINT, Wang; PMID 35679397, 35679425]; NUP85 [HINT, Wang; PMID 34646014, 35271311, 35679397]; NUP88 [BioGRID, HINT, HPRD, Wang; PMID 22480613, 12589057, 33961781, 35679397, 35679405]; RANBP2 [HINT, Wang; PMID 35679397]; SEC13 [HINT, HPRD; PMID 26416747, 33961781, 34646014, 35271311, 35679397, 14517296]; TPR [HPRD, Wang; PMID 11248057]

Intercellular roles and location: intracellular

Target: NUP98
Identifier: P52948
Protein name: Nuclear pore complex protein Nup98-Nup96